Simplified representation of the coagulation cascade
Computational modeling of blood component transport related to coronary artery thrombosis in Kawasaki disease. Noelia Grande Gutiérrez, et al. PLoS Comput Biol. 2021 Sep;17(9):e1009331. PMC8448376, F1

Intrinsic and extrinsic pathways and proposed pathway for aneurysm induced thrombosis (increased platelet activation + PolyP). TF = Tissue Factor, AP = Activated platelet, RP = Resting platelet, PolyP = Polyphosphate.
